pre-mRNA-processing factor 19
KEGG ortholog K10599
Symbol: PRPF19, PRP19
EC: 2.3.2.27

Pathways
- Spliceosome (map03040)
- Ubiquitin mediated proteolysis (map04120)

Functional classification
- KEGG Orthology (KO) > Brite Hierarchies > Protein families: genetic information processing > Spliceosome
- KEGG Orthology (KO) > Brite Hierarchies > Protein families: genetic information processing > Ubiquitin system
- KEGG Orthology (KO) > Brite Hierarchies > Protein families: genetic information processing > DNA repair and recombination proteins
- Enzymes > 2. Transferases > 2.3  Acyltransferases > 2.3.2  Aminoacyltransferases > 2.3.2.27  RING-type E3 ubiquitin transferase
- Spliceosome > Complex B > Other components > Prp19 complex
- Spliceosome > Complex C > Other components > Prp19-CDC5 complex
- Ubiquitin system > Ubiquitin ligases (E3) > U-box type E3
- DNA repair and recombination proteins > Eukaryotic type > Other factors with a suspected DNA repair function > PSO4 complex

Genes in model organisms
- Homo sapiens (human): PRPF19
- Mus musculus (house mouse): Prpf19
- Drosophila melanogaster (fruit fly): Prp19
- Caenorhabditis elegans (nematode): prp-19
- Saccharomyces cerevisiae (budding yeast): PRP19
- Arabidopsis thaliana (thale cress): MAC3A, MAC3B
- Rattus norvegicus (rat): Prpf19
- Danio rerio (zebrafish): prpf19
- Schizosaccharomyces pombe (fission yeast): prp19
- Oryza sativa japonica (Japanese rice): OsJ_31829

References
- Grillari J et al. SNEV is an evolutionarily conserved splicing factor whose oligomerization is necessary for spliceosome assembly. Nucleic Acids Res 33:6868-83 (2005) doi:10.1093/nar/gki986
- Vander Kooi CW et al. The Prp19 WD40 domain contains a conserved protein interaction region essential for its function. Structure 18:584-93 (2010) doi:10.1016/j.str.2010.02.015
